Crosstalk between the Toll-like receptor (TLR) and nuclear factor (erythroid-derived 2)-like 2 (NRF2) pathways
NRF2 Regulation Processes as a Source of Potential Drug Targets against Neurodegenerative Diseases. Ángel Cores, et al. Biomolecules. 2020 Jun;10(6):904. PMC7356958, F3

Crosstalk between the Toll-like receptor (TLR) and nuclear factor (erythroid-derived 2)-like 2 (NRF2) pathways. TLR signalling initiation induces the activation of NOX (NADPH oxidase) enzymes to produce high quantities of ROS that, in turn, react with sensor Cys residues present in KEAP1 inducing NRF2 liberation and nuclear translocation to activate the phase II antioxidant response. NRF2-regulated genes help to stop the proinflammatory response, reducing the production of proinflammatory cytokines and decreasing the formation of free radicals. TLR activation and ROS production increase the expression of p62 and the activity of mitogen-activated protein kinase (MAPKs). The p62 protein targets KEAP1 to induce its degradation via autophagy, favoring the activation of the NRF2–ARE pathway. In turn, NRF2 increases the expression of different proteins involved in the autophagic flux, including p62, generating a positive feedback loop to potentiate the anti-oxidant phase II response to resolve the proinflammatory signaling induced by TLR activation.

Candidate Homo sapiens genes, from OCR of the figure and alias matching: TLR1, TLR3, TLR4, TLR5, TLR6, TLR8, TLR9, TLR2, TLR7, TLR10, KEAP1, IL18
